# Periostin, osteoblast specific factor (gene POSTN, UniProt Q2KJC7, BMDBP01378)

Organism: Bos taurus
Type: enzyme
General function: Cell wall/membrane/envelope biogenesis

## Associated metabolites
Heparin